MNXR134245: reaction in the MetaNetX namespace

Reaction: 2 CO2 (MNXM13) + 2 propanoyl phosphate (MNXM1499) + 2 H2O (WATER) = 2 2-oxobutanoate (MNXM159) + 2 H(+) (MNXM1) + O2 (MNXM735438) + 2 phosphate (MNXM9)
Mass and charge balanced.

The same reaction in each source database:
- ModelSEED rxn00734: 0.5 O2 + Phosphate + H+ + 2-Oxobutyrate = H2O + CO2 + Propionyl phosphate
